MetaCyc pathway: spermine biosynthesis

2 reactions in ModelSEED biochemistry, ordered through shared intermediates.

1. rxn00127 | S-adenosyl-L-methionine carboxy-lyase [(5-deoxy-5-adenosyl)(3-aminopropyl)methylsulfonium-forming] | S-Adenosyl-L-methionine + H+ => CO2 + S-Adenosylmethioninamine | EC 4.1.1.50
2. rxn02061 | S-adenosylmethioninamine:spermidine 3-aminopropyltransferase | Spermidine + S-Adenosylmethioninamine => H+ + 5-Methylthioadenosine + Spermine | EC 2.5.1.16, 2.5.1.22

Classes: Amine and Polyamine Biosynthesis

Contained in: superpathway of polyamine biosynthesis II